2,4-dichlorophenol + NADH + O2 + H(+) = 3,5-dichlorocatechol + NAD(+) + H2O
Rhea reaction RHEA:80611

Left side:
- 2,4-dichlorophenol: CHEBI:16738; formula C6H4Cl2O, charge 0; SMILES Oc1ccc(Cl)cc1Cl
- NADH [NADH(2−)]: CHEBI:57945; formula C21H27N7O14P2, charge -2; SMILES NC(=O)C1=CN([C@@H]2O[C@H](COP(=O)([O-])OP(=O)([O-])OC[C@H]3O[C@@H](n4cnc5c(N)ncnc54)[C@H](O)[C@@H]3O)[C@@H](O)[C@H]2O)C=CC1
- O2 [dioxygen]: CHEBI:15379; formula O2, charge 0; SMILES O=O
- H(+) [hydron]: CHEBI:15378; formula H, charge 1; SMILES [H+]
Right side:
- 3,5-dichlorocatechol: CHEBI:15788; formula C6H4Cl2O2, charge 0; SMILES Oc1cc(Cl)cc(Cl)c1O
- NAD(+) [NAD(1−)]: CHEBI:57540; formula C21H26N7O14P2, charge -1; SMILES NC(=O)c1ccc[n+]([C@@H]2O[C@H](COP(=O)([O-])OP(=O)([O-])OC[C@H]3O[C@@H](n4cnc5c(N)ncnc54)[C@H](O)[C@@H]3O)[C@@H](O)[C@H]2O)c1
- H2O [water]: CHEBI:15377; formula H2O, charge 0; SMILES O
Reaction SMILES (left to right): OC1=CC=C(Cl)C=C1Cl.NC(=O)C1=CN([C@@H]2O[C@H](COP(=O)([O-])OP(=O)([O-])OC[C@H]3O[C@@H](N4C=NC5=C4N=CN=C5N)[C@H](O)[C@@H]3O)[C@@H](O)[C@H]2O)C=CC1.O=O.[H+]>>OC1=CC(Cl)=CC(Cl)=C1O.NC(=O)C1=CC=C[N+]([C@@H]2O[C@H](COP(=O)([O-])OP(=O)([O-])OC[C@H]3O[C@@H](N4C=NC5=C4N=CN=C5N)[C@H](O)[C@@H]3O)[C@@H](O)[C@H]2O)=C1.[H]O[H]
Status: approved, chemically balanced.

Literature: PMID:16597983
